Key mechanisms of mitochondrial quality control
Periodontitis and cardiovascular diseases: bridging the gap through mitochondrial dysfunction. Weiquan Li, et al. Front Oral Health. 2026 Apr 28;7(NA). PMC13160896, F2

Key mechanisms of mitochondrial quality control. Mitochondrial quality is maintained by biogenesis (new synthesis), dynamics (fission and fusion), and mitophagy (elimination of damaged mitochondria) (32). Fusion is mediated by proteins such as Mfn1/2 and OPA1, while fission is controlled by Drp1. The PINK1-Parkin pathway marks damaged mitochondria for lysosomal degradation via mitophagy. Mitochondria have their own DNA, and under stress, mtDNA can be released to trigger immune responses. (Created in BioRender)

Automatic matches of the figure's words to Homo sapiens gene names (unchecked): PINK1, MFN1, MFN2, OPA1
